Enzyme: PI3K
Species: Homo sapiens
Database: iPTMnet

Substrates (phosphorylation sites) (1):
- PRKCZ (protein kinase C zeta): T410 (UniProt); PMID 15314172
